# The P21 Holin S (P21 Holin) Family (TC 1.E.1)

Transporter Classification Database family. Class 1: Channels/Pores; subclass 1.E: Holins. Superfamily: Holin Holin II Superfamily.

Phage 21 S holin is the prototype for class II holins. It has two TMSs with both the N- and C-termini on the cytoplasmic side of the inner membrane of E. coli (Gründling et al. 2000). As for other holins, it functions in the export of an endolysin, but the holin channel also allows release of small ions and metabolites (Park et al. 2006). TMS1 may be dispensable for function.

A homologue of the P21 holin is the holin of bacteriophage H-19B. The gene encoding it has been associated with the Shiga-like Toxin I gene in E. coli (Neely and Friedman, 1998). It may function in toxin export as has been proposed for the X. nematophila holin-1 (Brillard et al., 2003; TC #1.E.2.1.4). These and other cell lysis systems have been reviewed (Cahill and Young 2019).